Left side:
- cholate: CHEBI:29747; formula C24H39O5, charge -1; SMILES C[C@H](CCC(=O)[O-])[C@H]1CC[C@H]2[C@@H]3[C@H](O)C[C@@H]4C[C@H](O)CC[C@]4(C)[C@H]3C[C@H](O)[C@]12C
- 3'-phosphoadenylyl sulfate [3'-phosphonato-5'-adenylyl sulfate(4−)]: CHEBI:58339; formula C10H11N5O13P2S, charge -4; SMILES Nc1ncnc2c1ncn2[C@@H]1O[C@H](COP(=O)([O-])OS(=O)(=O)[O-])[C@@H](OP(=O)([O-])[O-])[C@H]1O
Right side:
- cholate 7-sulfate [cholate 7-sulfate(2−)]: CHEBI:172392; formula C24H38O8S, charge -2; SMILES C[C@H](CCC(=O)[O-])[C@H]1CC[C@H]2[C@@H]3[C@H](OS(=O)(=O)[O-])C[C@@H]4C[C@H](O)CC[C@]4(C)[C@H]3C[C@H](O)[C@]12C
- adenosine 3',5'-bisphosphate [adenosine 3',5'-bismonophosphate(4−)]: CHEBI:58343; formula C10H11N5O10P2, charge -4; SMILES Nc1ncnc2c1ncn2[C@@H]1O[C@H](COP(=O)([O-])[O-])[C@@H](OP(=O)([O-])[O-])[C@H]1O
- H(+) [hydron]: CHEBI:15378; formula H, charge 1; SMILES [H+]
Reaction SMILES (left to right): [H][C@@]12C[C@H](O)CC[C@]1(C)[C@@]1([H])C[C@H](O)[C@@]3(C)[C@@]([H])(CC[C@]3([H])[C@H](C)CCC(=O)[O-])[C@]1([H])[C@H](O)C2.NC1=NC=NC2=C1N=CN2[C@@H]1O[C@H](COP(=O)([O-])OS(=O)(=O)[O-])[C@@H](OP(=O)([O-])[O-])[C@H]1O>>[H][C@@]12C[C@H](O)CC[C@]1(C)[C@@]1([H])C[C@H](O)[C@@]3(C)[C@@]([H])(CC[C@]3([H])[C@H](C)CCC(=O)[O-])[C@]1([H])[C@H](OS(=O)(=O)[O-])C2.NC1=NC=NC2=C1N=CN2[C@@H]1O[C@H](COP(=O)([O-])[O-])[C@@H](OP(=O)([O-])[O-])[C@H]1O.[H+]
Status: approved, chemically balanced.

Enzymes curated in Swiss-Prot (1 proteins, 1 organisms):
- Mus musculus (Mouse): Sult2a8, Sulfotransferase 2A8 (Q8BGL3; physiological direction left-to-right; experimental; PMID:28442498, PMID:29685090)

Literature: PMID:29685090, PMID:28442498

These participants make up RHEA:67552: cholate + 3'-phosphoadenylyl sulfate = cholate 7-sulfate + adenosine 3',5'-bisphosphate + H(+)
